The Bactericidal Permeability Increasing Protein (BPIP) Family (TC 1.C.40)

Transporter Classification Database family. Class 1: Channels/Pores; subclass 1.C: Pore-Forming Toxins (Proteins and Peptides). 10 transport systems.

1.C.40.1.1  Bacterial permeability inducing protein, BPIP precursor, of 487 aas and 1 N-terminal TMS.
  Example: BPIP precursor of Homo sapiens [Animals]
  Substrates: molecule
  Protein: BPI (P17213) - Bactericidal permeability-increasing protein - Homo sapiens (Human) - 1 TMS - Secreted
  Structures: 1BP1, 1EWF
  OMIM: 109195
  PMIDs: 2722846, 7517398, 14702039, 11780052, 15489334, 1937776, 2501794, 3667613, 8812832, 9188532
  Pfam: PF01273, PF02886

1.C.40.1.2  LBP (lipopolysaccharide binding protein) precursor Animals LBP precursor of Homo sapiens
  Substrates: molecule
  Protein: LBP (P18428) - Lipopolysaccharide-binding protein - Homo sapiens (Human) - 1 TMS - Secreted
  OMIM: 151990
  PMIDs: 2402637, 7517398, 9240454, 9441745, 14702039, 11780052, 19159218, 9568897
  Pfam: PF01273, PF02886

1.C.40.1.3  CETP (cholesterylester transfer protein) precursor Animals CETP precursor of Oryctolagus cuniculus
  Substrates: molecule
  Protein: CETP (P22687) - Cholesteryl ester transfer protein - Oryctolagus cuniculus (Rabbit) - Secreted
  PMIDs: 3244015
  Pfam: PF01273, PF02886

1.C.40.1.4  Phospholipid transfer protein (PLTP) precursor (lipid transfer protein II)AnimalsPLTP of Homo sapiens (493 aas; P55058)
  Substrates: molecule
  Protein: PLTP (P55058) - Phospholipid transfer protein - Homo sapiens (Human) - Secreted
  OMIM: 172425
  PMIDs: 8132678, 14702039, 11780052, 15489334, 10333293, 16335952, 18669648, 19159218, 12966036
  Pfam: PF01273, PF02886

1.C.40.1.5  NRF5 protein of 551 aas. Plays a role in the uptake of a range of molecules including phosphatidylserine, lipids and xenobiotic compounds from the intestine to surrounding tissues (Choy and Thomas 1999). Possesses lipid transfer activity and mediates transport of lipids from theintestine to the reproductive tract. Binds phosphatidylserine and plays a role in the efficient clearance of cell corpses by mediating phosphatidylserine appearance on phagocytic cells, thus promoting phagocytic engulfment of apoptotic cells (Zhang et al. 2012). Vital for embryonic development. Gene deletion leads to extension of the life span (Brejning et al. 2014).
  Example: NRF5 of Caenorhabditis elegans [Animals]
  Substrates: phosphatidyl-L-serine, lipid, xenobiotic
  Protein: nrf-5 (Q93796) - Nose resistant to fluoxetine protein 5 - Caenorhabditis elegans - Secreted

1.C.40.1.6  BPI-like protein of 458 aas and 2 TMSs.
  Example: BPI-like protein of Homo sapiens
  Substrates: molecule
  Protein: BPIFB2 (Q8N4F0) - BPI fold-containing family B member 2 - Homo sapiens (Human) - 2 TMS - Secreted

1.C.40.1.7  Bactericidal/permeability-increasing protein, BPI of 472 aas and 2 TMSs.
  Example: BPI of Larimichthys crocea (Large yellow croaker) (Pseudosciaena crocea)
  Substrates: molecule
  Protein: C0RWX4 - Bactericidal/permeability-increasing protein - Larimichthys crocea (Large yellow croaker)

1.C.40.1.8  Cholesteryl ester transfer protein, CETP of 493 aas and 1 TMS. Involved in the transfer of neutral lipids, including cholesteryl esters and triglycerides, among lipoprotein particles. Allows the net movement of cholesteryl esters from high density lipoproteins/HDL to triglyceride-rich very low density lipoproteins/VLDL, and the equimolar transport of triglyceride from VLDL to HDL (Drayna et al. 1987; Morton and Izem 2014). Regulates reverse cholesterol transport, by which excess cholesterol is removed from peripheral tissues and returned to the liver for elimination (Qiu et al. 2007).
  Example: CETP of Homo sapiens
  Substrates: lipoprotein, cholesteryl ester, triglyceride
  Protein: CETP (P11597) - Cholesteryl ester transfer protein - Homo sapiens (Human) - Secreted
  Structures: 2OBD, 4EWS, 4F2A

1.C.40.2.1  Takeout-like protein-1, To1, of 240 aas and 1 N-terminal TMS. Takeout proteins are insect juvenile hormone-binding proteins and arthropod allergens, which transport lipid hormones to target tissues during insect development (Alva and Lupas 2016).
  Example: To1 of Epiphyas postvittana (Light brown apple moth)
  Protein: B5ABT1 - Takeout-like protein 1 - Epiphyas postvittana (Light brown apple moth) - 1 TMS
  Structures: 3E8T, 3E8W, 4G0S

1.C.40.2.2  Takeout-like protein, To3 of 261 aas and 1 N-terminal TMS
  Example: To3 of Danaus plexippus (Monarch butterfly)
  Protein: G6CZM6 - Takeout-like protein 3 - Danaus plexippus (Monarch butterfly)